TP53BP1 (tumor protein p53 binding protein 1)
Homo sapiens, OmniPath curated transcription factor targets

Targets, with the resources that list them (1):
- BRCA1 (BRCA1 DNA repair associated): CollecTRI, TRRUST; PMID 15970701, 21914189
